# ANXA2
Organism: Homo sapiens

Complexes listed under this subunit:
ANXA2, EXOC4 [PDB; PDB:7pc5]
ANXA2 x2, PTEN x2 [PDB; PDB:7pc7]
ANXA2 x4, AHNAK x2 [PDB; PDB:4drw]
ANXA2 x2, TRPV3 x2 [PDB; PDB:7qqn]
ANXA2 x2, S100A4 x2 [PDB; PDB:5lpu]
ANXA2 x2 [PDB; PDB:1xjl, PDB:7zvx, PDB:6t58, PDB:5lq2, PDB:5lq0, PDB:2hyw]
TRPV5-S100A10-annexin 2 complex: ANXA2, S100A10, TRPV6, TRPV5 [Compleat; PMID 12660155]
ANXA2 x2, RPS6KA1 [PDB; PDB:7pc8, PDB:5n7g, PDB:7qql, PDB:5n7f, PDB:7p74, PDB:5n7d, PDB:6twy]
ANXA2-PCSK9 complex: ANXA2, PCSK9 [ComplexPortal; PMID 18799458, 14755292, 22848640, 14760721, 24808179]
AHNAK - Annexin A2 - S100-A10 complex: ANXA2 x2, S100A10 x2, AHNAK [ComplexPortal, PDB; PMID 3126079, 23275167, 14755292, 22940583, 23415230, 9886297, 11917092; PDB:1bt6, PDB:1a4p, PDB:4hrg, PDB:4ftg, PDB:4drw]
S100A10-annexin 2 complex: ANXA2 x2, S100A10 x2 [Compleat, ComplexPortal, KEGG-MEDICUS, hu.MAP, hu.MAP2; PMID 17638009, 12175151, 15350136, 3126079, 9836589, 14730666, 11999733, 14755292, 22940583, 9886297, 1880797, 11857757, 11917092, 6997045, 12660155, 9223619, 2106685; PDB:1bt6, PDB:1a4p]